A drug group

The drug group described above: Pyridoxine (vit B6)
KEGG drug group DG00128

[Members]
  D08454  Pyridoxine (INN)
  D02179  Pyridoxine hydrochloride (JP18/USP)  <JP/US>

[Comment]
  ATC code: A11HA02
